Organism: Thermococcus gammatolerans (strain DSM 15229 / JCM 11827 / EJ3)

Member: Geranylgeranylglyceryl phosphate synthase, gene TGAM_1175, UniProt C5A615, EC 2.5.1.41
  sn-glycerol 1-phosphate + (2E,6E,10E)-geranylgeranyl diphosphate = sn-3-O-(geranylgeranyl)glycerol 1-phosphate + diphosphate [RHEA:23404]
  Cofactors: Mg(2+)
  Location: Cytoplasm
  Function: Prenyltransferase that catalyzes the transfer of the geranylgeranyl moiety of geranylgeranyl diphosphate (GGPP) to the C3 hydroxyl of sn-glycerol-1-phosphate (G1P). This reaction is the first ether-bond-formation step in the biosynthesis of archaeal membrane lipids.
  Evidence for the pathway: by sequence model
Member: Digeranylgeranylglycerophospholipid reductase, gene TGAM_1305, UniProt C5A6E5, EC 1.3.-.-
  a 2,3-bis-O-(geranylgeranyl)-sn-glycerol 1-phospholipid + 8 AH2 => a 2,3-bis-O-phytanyl-sn-glycerol 1-phospholipid + 8 A [RHEA:64376]
  2,3-bis-O-(geranylgeranyl)-sn-glycerol 1-phosphate + 8 AH2 => 2,3-bis-O-(phytanyl)-sn-glycerol 1-phosphate + 8 A [RHEA:64368]
  CDP-2,3-bis-O-(geranylgeranyl)-sn-glycerol + 8 AH2 => CDP-2,3-bis-O-(phytanyl)-sn-glycerol + 8 A [RHEA:84207]
  archaetidylserine + 8 AH2 => 2,3-bis-O-phytanyl-sn-glycero-3-phospho-L-serine + 8 A [RHEA:84215]
  Cofactors: FAD
  Evidence for the pathway: by sequence model
Member: Digeranylgeranylglyceryl phosphate synthase, gene TGAM_1764, UniProt C5A1J7, EC 2.5.1.42
  sn-3-O-(geranylgeranyl)glycerol 1-phosphate + (2E,6E,10E)-geranylgeranyl diphosphate = 2,3-bis-O-(geranylgeranyl)-sn-glycerol 1-phosphate + diphosphate [RHEA:18109]
  Cofactors: Mg(2+)
  Location: Cell membrane; Multi-pass membrane protein
  Function: Prenyltransferase that catalyzes the transfer of the geranylgeranyl moiety of geranylgeranyl diphosphate (GGPP) to the C2 hydroxyl of (S)-3-O-geranylgeranylglyceryl phosphate (GGGP). This reaction is the second ether-bond-formation step in the biosynthesis of archaeal membrane lipids.
  Evidence for the pathway: by sequence model
Member: CDP-archaeol synthase, gene carS (TGAM_2129), UniProt C5A2X0, EC 2.7.7.67
  2,3-bis-O-(geranylgeranyl)-sn-glycerol 1-phosphate + CTP + H(+) = CDP-2,3-bis-O-(geranylgeranyl)-sn-glycerol + diphosphate [RHEA:25690]
  Cofactors: Mg(2+)
  Location: Cell membrane; Multi-pass membrane protein
  Function: Catalyzes the formation of CDP-2,3-bis-(O-geranylgeranyl)-sn-glycerol (CDP-archaeol) from 2,3-bis-(O-geranylgeranyl)-sn-glycerol 1-phosphate (DGGGP) and CTP. This reaction is the third ether-bond-formation step in the biosynthesis of archaeal membrane lipids.
  Evidence for the pathway: by sequence model

Pathway: glycerophospholipid metabolism (membrane lipid metabolism) in Thermococcus gammatolerans (strain DSM 15229 / JCM 11827 / EJ3).
